T1D targets for therapeutic interventions in endocrine cells
Disease-modifying pharmacological treatments of type 1 diabetes: Molecular mechanisms, target checkpoints, and possible combinatorial treatments. Liudmila Kosheleva, et al. Pharmacol Rev. 2025 Mar;77(2). PMC11964952, F3

T1D targets for therapeutic interventions in endocrine cells. β-cell: This figure illustrates the key targets for pharmaceutical intervention of oxidative stress, glucotoxicity, and apoptosis in pancreatic β-cells. (1) Thioredoxin-interacting protein (TxNIP) has an important role and the transcription is activated by carbohydrate-response element-binding protein (ChREBP) which binds to the TxNIP promotor and mediates glucose-induced TxNIP expression. During hyperglycemia, glucose is converted to Xu-5-P, with elevation of cytosolic Ca2+ ChREBP is translocated into the nucleus and translated into TxNIP. (2) First-generation Ca2+ blockers (diltiazem or verapamil) significantly reduce endogenous TxNIP mRNA expression due to the reduction of cytosolic Ca2+. The nuclear-cytoplasmic shuttling of ChREBP and binding to DNA are regulated by PKA- and AMPK-mediated phosphorylations. Metformin transiently inhibits complex I of the electron transport chain in the mitochondrion, leading to inhibition of V-ATPase and LKB1-mediated AMPK activation. Activated AMPK directly hinders ChREBP at Ser568, prevents cytosol-to-nuclear translocation, and inactivates its DNA-binding activity. (4) V-ATPase functions as a sensor switch between AMPK-induced catabolic metabolism and mTORC1 anabolic pathways. Activation of mTORC1 is a major increase of beta-cell mass by modulation of cyclin D2, D3, and Cdk4 activity. (5) Some PPI can also inhibit V-ATPase-Ragulator and induce AMPK-mediated response to ROS. Additionally, omeprazole preserves ALDH2 in mitochondria. Activation of ALDH2 in β-cells prevents apoptosis, enhances GSIS, and reduces both the mitochondrial and intracellular ROS levels. (6) Pharmaceutical interventions with GLP-1RA, GCGR mAbs, and DPP-4i-induced GLP-1 elevation stimulate GS-coupled ligands and initiate cAMP-PKA and cAMP-Epac signaling, thereby downregulating TxNIP expression levels in hyperglycemic conditions. (7) PKA phosphorylates ChREBP at Ser196, which inhibits nuclear import at Thr666, which inhibits DNA-binding activity. Downregulation of TxNIP expression reduces caspase-1 expression and prevents caspase-induced apoptosis. (8) β-catenin (β-Cat) is another pharmaceutical target that can promote proliferation, survival, and function of β-cells in diabetic conditions. GLP-1RA activation leads to β-Cat stabilization through PKA-mediated phosphorylation. (9) Additionally, Wnt-β-cat and PI3K-AKT-mTORC1 pathways share a common inhibition target GSK3β and independently can upregulate free cytosolic β-cat. (10) In the nucleus β-Cat forms the bipartite transcription factor β-cat/TCF with a TCF family member (eg, TCF7L2) upregulating GLP-1R and GIPR expression and several proliferative genes, including c-myc and cyclin D1. (11) PPI indirectly elevates serum gastrin. (12) Stimulation of G-coupled receptors, including gastrin receptor CCK2R, GABABR, Gi/o-GPCR, and insulin receptors activate PI3K-AKT pathway leading to activation of mTORC1 and inhibition/mediation of GSK3β, caspase-9 and Bcl-2-associated death promoter (Bad). (13) Expression of functional GABABR in human islets is restricted and tightly regulated by elevation in cAMP signaling. GABABR is primarily coupled to the Gi/o-GCGR and their activation leads to hyperpolarization induced closure of VGCC and insulin secretion. (14) NMDAR inhibition with dextromethorphan (DXM) significantly prolongs β-cell depolarization state promoting insulin secretion. (15) GCGR mAbs, such as IgG2 mAb volagidemab, bind to the human GCGR, and competitively block GCGR interaction with glucagon, thereby reducing cAMP and elevating AMPK. GCGR antagonism can improve glycemic control but cause adverse events in patients. (16) In β-cells activation of GABAARs with GABA, benzodiazepines, barbiturates, neurosteroids, and ethanol leads to Cl- efflux and depolarization, opening of VGSC, VGCC, and promoting insulin release. α-cell: (1) Insulin inhibits glucagon secretion via insulin-dependent SGLT-2-induced stimulation of somatostatin release by δ cells, which downregulate cAMP, activate Gi/o-GPCR and hyperpolarize α-cell membrane. (2) Additionally, β-cells secretion of insulin and GABA inhibit glucagon secretion via IR activation of PI3K-AKT-dependent membrane assembly and activation of GABAAR activity. (3) GABAAR activation with GABA leads to Cl- influx, α-cell membrane hyperpolarization, and suppression of glucagon secretion. (4) GABA and artemisinins can potentially reprogram α-cell into β-like-cell by repression or expression of key transcription factors. δ-cell: Somatostatin is a paracrine inhibitor of both insulin and glucagon. (1) The δ-cells are electrically excitable, and somatostatin secretion depends on SGLT2 activation by (2) insulin and KATP-induced depolarization, provided there are extracellular Na+ and elevated glucose levels. (3) SGLT2 inhibitors were seen to improve clinical parameters in T1D patients but can provoke euglycemic ketoacidosis and increase hepatic glucose production. Pancreatic exocrine cells: (1) Gastrin enhances ductal cell transdifferentiation into insulin-producing β-like cells. In ductal cells, concurrent administration of gastrin with epidermal growth factor or GLP-1RA has been shown to increase the β-cell mass and/or to improve glucose tolerance. (2) Exocrine cells are reprogrammed by upregulating gene expression of the endocrine progenitor markers including PDX1, and Nkx-6.1, and downregulating KRT20 expression present in mature duct cells. (3) In acinar cells, the antiapoptotic action of gastrin is mediated by PI3K-AKT, ERK, and MAPK signaling. The exact mechanism for transdifferentiation of pancreatic exocrine cells into beta-like cells has not been elucidated, but molecular interactions can include gastrin-induced upregulation of heparin-binding epidermal growth factor-like (HB-EGF), transactivation of EGFR, PI3K-AKT-mTORC1, and GLP-1-cAMP-PKA signaling cascades

Text mining of the figure suggests these Homo sapiens genes: EGFR, PDX1, NKX6-1, HBEGF, SST, INS, ALDH2, BAD, CCND2, CDK4, TXNIP, NLRP3, GCGR, GCG, ARX, DNMT1, GIPR
